Text mining of the figure suggests these Homo sapiens genes: NBL1, PLCB3, PLCB4, PLCG1, PLCB1, PLCE1, PLCD4, PLCD3, PLCB2, PLCD1, PLCG2, PLCZ1

Caption: Calcium–CPK–NLP in nitrate signalling. Nitrate triggers a gradually rising calcium transient in the cytosol and nucleus. The involvement of phospholipase C (PLC)–inositol 1,4,5-trisphosphate (IP3) and the external or internal sources responsible for nitrate-triggered calcium increase are unclear. Increased calcium activates calcium-sensor protein kinases (CPKs), including CPK10, CPK30, and CPK32, which then phosphorylate NLP7 or other NLPs and transcription factors (TFs). This calcium–CPK–NLP signalling cooperates with the unknown nitrate-responsive signal (grey dotted arrow) to control gene expression in the primary nitrate response (PNR) as well as the NLP7-specific target genes mediating cell cycle and auxin regulation. Dashed arrows represent proposed connections. ABA, Abscisic acid; CHO, carbohydrate; NRT, Nitrate transporter; OPP, oxidative pentose phosphate pathway.
Paper: Primary nitrate responses mediated by calcium signalling and diverse protein phosphorylation. Kun-Hsiang Liu, et al. J Exp Bot. 2020 Jul 25;71(15):4428-4441. PMC7382375, F1
Pathway figure: Calcium–CPK–NLP in nitrate signalling
